Reaction: H2O + alpha-D-Xylopyranosyl fluoride <-> F- + alpha-D-Xylose (SABIO-RK)
MetaNetX Reaction: MNXR132788

Escherichia coli: Hydrolysing O-glycosyl compounds (EC 3.2.1), yicI (P31434). Source: Mechanistic and structural analysis of a family 31 alpha-glycosidase and its glycosyl-enzyme intermediate (PMID 15501829).
  - alpha-D-Xylopyranosyl fluoride + H2O => F- + alpha-D-Xylose; rate law Reversible Michaelis-Menten; pH 7, 37 °C; kcat 75 ± 3 s^-1, kcat/Km(alpha-D-Xylopyranosyl fluoride) 7.7e+04 M^-1 s^-1, Km(alpha-D-Xylopyranosyl fluoride) 0.00097 ± 0.00013 M